MNXR195370: Kdo2-lipid IVA acyltransferase

Reaction: Lauroyl-KDO2-lipid IV(A) + acyl carrier protein = Dodecanoyl-[acyl-carrier protein] + Di[3-deoxy-D-manno-octulosonyl]-lipid IV(A)
Not balanced or not checked.
Compounds:
- Lauroyl-KDO2-lipid IV(A) (MNXM1133093; sabiorkM:8479), C96H176N2O38P2, charge 0, SMILES CCCCCCCCCCCC(=O)OC(CCCCCCCCCCC)CC(O)=N[C@H]1[C@H](OC[C@H]2O[C@H](OP(=O)(O)O)[C@H](N=C(O)CC(O)CCCCCCCCCCC)[C@@H](OC(=O)CC(O)CCCCCCCCCCC)[C@@H]2O)O[C@H](CO[C@]2(C(=O)O)C[C@@H](O[C@]3(C(=O)O)C[C@@H](O)[C@@H](O)[C@@H]([C@H](O)CO)O3)[C@@H](O)[C@@H]([C@H](O)CO)O2)[C@@H](OP(=O)(O)O)[C@@H]1OC(=O)CC(O)CCCCCCCCCCC
- acyl carrier protein (named as in the source reaction)
- Dodecanoyl-[acyl-carrier protein] (MNXM726234; keggC:C05223), C12H23OS*, charge 0, SMILES [*]SC(=O)CCCCCCCCCCC
- Di[3-deoxy-D-manno-octulosonyl]-lipid IV(A) (MNXM819826; sabiorkM:8328), C84H154N2O37P2, charge 0, SMILES CCCCCCCCCCCC(O)CC(=O)O[C@@H]1[C@@H](N=C(O)CC(O)CCCCCCCCCCC)[C@H](OC[C@H]2O[C@H](OP(=O)(O)O)[C@H](N=C(O)CC(O)CCCCCCCCCCC)[C@@H](OC(=O)CC(O)CCCCCCCCCCC)[C@@H]2O)O[C@H](CO[C@]2(C(=O)O)C[C@@H](O[C@]3(C(=O)O)C[C@@H](O)[C@@H](O)[C@@H]([C@H](O)CO)O3)[C@@H](O)[C@@H]([C@H](O)CO)O2)[C@H]1OP(=O)(O)O
EC numbers: 2.3.1.241 (Kdo2-lipid IVA acyltransferase)

The same reaction in each source database:
- SABIO-RK 9226: Holo-[acyl-carrier protein] + Lauroyl-KDO2-lipid IV(A) = Dodecanoyl-[acyl-carrier protein] + Di[3-deoxy-D-manno-octulosonyl]-lipid IV(A)
